Ortholog: inositol polyphosphate-4-phosphatase
KEGG ortholog K01109
Symbol: INPP4
EC: 3.1.3.66

[Reactions catalysed]
  D-myo-Inositol 3,4-bisphosphate + H2O <=> 1D-myo-Inositol 3-phosphate + Orthophosphate (R04372)
  1-Phosphatidyl-1D-myo-inositol 3,4-bisphosphate + H2O <=> 1-Phosphatidyl-1D-myo-inositol 3-phosphate + Orthophosphate (R07299)
  1D-myo-Inositol 1,3,4-trisphosphate + H2O <=> D-myo-Inositol 1,3-bisphosphate + Orthophosphate (R10950)

[Pathways]
  Inositol phosphate metabolism (map00562)
  Metabolic pathways (map01100)
  Phosphatidylinositol signaling system (map04070)

[Modules]
  Inositol phosphate metabolism, Ins(1,3,4,5)P4 => Ins(1,3,4)P3 => myo-inositol (M00131)

[Diseases]
  Neurodevelopmental disorder with growth impairment, quadriparesis, and poor or absent speech (H02994)

[Functional classification]
  Enzymes > 3. Hydrolases > 3.1  Acting on ester bonds > 3.1.3  Phosphoric-monoester hydrolases > 3.1.3.66  phosphatidylinositol-3,4-bisphosphate 4-phosphatase

[Genes in model organisms]
  Homo sapiens (human): INPP4A, INPP4B
  Mus musculus (house mouse): Inpp4b, Inpp4a
  Drosophila melanogaster (fruit fly): CG42271
  Rattus norvegicus (rat): Inpp4b, Inpp4a
  Danio rerio (zebrafish): inpp4b, inpp4aa, inpp4ab

[Cross-references]
  GO: 0016316

[References]
  Norris FA et al. The isolation and characterization of cDNA encoding human and rat brain inositol polyphosphate 4-phosphatase. J Biol Chem 270:16128-33 (1995) PMID:7608176
